Text mining of the figure suggests these Homo sapiens genes: BCL2, CRP, TNF, MMP9, CCL2, MTOR, BAX

Caption: Targeting the PI3K/AKT/CREB pathway with nanoparticles for stroke therapy.Nanoparticles target the PI3K/AKT/CREB signaling pathway, which is involved in stroke, for therapeutic applications. AKT activation inhibits CREB. AKT: Protein kinase B; BCL2: B-cell lymphoma 2; CCL2/3/5: chemokine (C-C motif) ligand 2/3/5; COX-2: cyclooxygenase-2; CRE: cAMP response element; CREB: cAMP response element-binding protein; CRP: C-reactive protein; FOXO: forkhead box O transcription factor; GSK3: glycogen synthase kinase 3; ILs: interleukins; iNOS: inducible nitric oxide synthase; MMP9: matrix metallopeptidase 9; mTOR: mechanistic target of rapamycin; NF-κB: nuclear factor kappa-light-chain-enhancer of activated B cells; P7056K: ribosomal protein S6 kinase beta-1; PI3K: phosphatidylinositol 3-kinase; PRSA40: proline-rich acidic protein 40; RNS: reactive nitrogen species; ROS: reactive oxygen species; TLR-4: toll-like receptor 4; TNF: tumor necrosis factor
Paper: Emerging nanoparticle-based strategies to provide therapeutic benefits for stroke. Javaria Sundus, et al. Neural Regen Res. 2026 May;21(5). PMC12694632, F7
Pathway figure: Targeting the PI3K/AKT/CREB pathway with nanoparticles for stroke therapy
